Curated chemical-gene interactions, Comparative Toxicogenomics Database
Organism: Rattus norvegicus

Interactions in context:
- [GAPDH protein co-treated with the compound co-treated with NAD] results in increased chemical synthesis of sodium arsenite (PMID 15788719)
- [GAPDH protein co-treated with the compound co-treated with NAD] results in increased reduction of sodium arsenate analog (PMID 15788719)
- heptelidic acid inhibits the reaction [[GAPDH protein co-treated with the compound co-treated with NAD] results in increased reduction of sodium arsenate analog] (PMID 15788719)

Effects on cell and tissue processes:
- [Genistein affects carboxylic acid metabolic process] which results in decreased abundance of the compound, in Plasma (PMID 39954026)

Compound: 3-phosphoglycerate (MeSH C005156)
